A KEGG ortholog group

[Pathways]
Viral genome structure (map03230)
Virion - Coronavirus (map03262)
Coronavirus disease - COVID-19 (map05171)

[Functional classification]
KEGG Orthology (KO) > Brite Hierarchies > Protein families: metabolism > Peptidases and inhibitors
KEGG Orthology (KO) > Brite Hierarchies > Viral protein families > Viral proteins
Enzymes > 3. Hydrolases > 3.4  Acting on peptide bonds (peptidases) > 3.4.22  Cysteine endopeptidases > 3.4.22.69  SARS coronavirus main proteinase
Peptidases and inhibitors > Cysteine peptidases > Family C30
Viral proteins > +ssRNA viruses > Coronavirus

The ortholog described above: SARS coronavirus 3C-like proteinase
KEGG ortholog K25015
Symbol: nsp5
EC: 3.4.22.69

[References]
Fan K et al. Biosynthesis, purification, and substrate specificity of severe acute respiratory syndrome coronavirus 3C-like proteinase. J Biol Chem 279:1637-42 (2004) PMID:14561748
Yoshimoto FK. The Proteins of Severe Acute Respiratory Syndrome Coronavirus-2 (SARS CoV-2 or n-COV19), the Cause of COVID-19. Protein J 39:198-216 (2020) PMID:32447571
